ZDB-PUB-191231-4 mdka Drer and retina regeneration
Organism: Danio rerio
Type: Gene Ontology causal activity model
Gene products: mdka

Steps, upstream to downstream:
1. activity of mdka [mutant phenotype: PMID 31882403]
   is causally upstream of, positive effect (+) step 2 (positive regulation of mitotic cell cycle) [mutant phenotype: PMID 31882403]

2. positive regulation of mitotic cell cycle
   occurs in: Muller cell [PMID 31882403]
   part of: tissue regeneration (occurs in retina) [PMID 31882403]